Equation: (2E,6E)-farnesyl diphosphate + H2O = tau-cadinol + diphosphate
Left side:
- (2E,6E)-farnesyl diphosphate [2-trans,6-trans-farnesyl diphosphate(3−)]: CHEBI:175763; formula C15H25O7P2, charge -3; SMILES CC(C)=CCC/C(C)=C/CC/C(C)=C/COP(=O)([O-])OP(=O)([O-])[O-]
- H2O [water]: CHEBI:15377; formula H2O, charge 0; SMILES O
Right side:
- tau-cadinol [τ-cadinol]: CHEBI:138042; formula C15H26O, charge 0; SMILES CC1=C[C@@H]2[C@@H](CC1)[C@@](C)(O)CC[C@H]2C(C)C
- diphosphate [diphosphate(3−)]: CHEBI:33019; formula HO7P2, charge -3; SMILES O=P([O-])([O-])OP(=O)([O-])O
Reaction SMILES (left to right): CC(C)=CCC/C(C)=C/CC/C(C)=C/COP(=O)([O-])OP(=O)([O-])[O-].[H]O[H]>>[H][C@@]12CCC(C)=C[C@@]1([H])[C@H](C(C)C)CC[C@]2(C)O.O=P([O-])([O-])OP(=O)([O-])O
Status: approved, chemically balanced.

Enzymes curated in Swiss-Prot (3 proteins, 3 organisms):
- Inula hupehensis (Inula helianthus-aquatilis subsp. hupehensis): TPS1 (A0A1L2D3T3; physiological direction left-to-right; experimental; PMID:27231873)
- Lavandula angustifolia (Lavender): CADS (U3LW50; physiological direction left-to-right; experimental; PMID:24078339)
- Zea mays (Maize): TPS7 (Q5GJ59; physiological direction left-to-right; experimental; PMID:27421723)

Literature: PMID:27231873, PMID:24078339, PMID:27421723

Enzyme classification: EC 4.2.3.173, tau-cadinol synthase
Cross-references: MetaCyc RXN-18827; KEGG R11838
Rhea entry RHEA:54052.
